ZntR regulon
Vibrio harveyi ATCC BAA-1116, RegPrecise 3

Biological process: Zinc resistance
Effector: Zinc ion, (Zn2+)
Regulator family: MerR
Regulator locus tag: VIBHAR_00208
Regulog: ZntR - Vibrionales
Regulator type: Transcription factor
Regulation mode: activator
Size: 1 genes in 1 operons
Method: comparative genomics reconstruction; positions are relative to the first gene's start codon

Regulated operons:
Operon zntA
  Site: ACCTTGGAGTTAGCTCTAAGGT at -308 (score 6.7)
  zntA (VIBHAR_01515): Lead, cadmium, zinc and mercury transporting ATPase (EC 3.6.3.3) (EC 3.6.3.5)
